Embden Meyerhoff pathway, gluconeogenic pathway, and TCA cycle
Role of Gluconeogenesis and the Tricarboxylic Acid Cycle in the Virulence of Salmonella enterica Serovar Typhimurium in BALB/c Mice . Merlin Tchawa Yimga, et al. Infect Immun. 2006 Feb;74(2):1130-1140. PMC1360343, F1

Embden Meyerhoff pathway, gluconeogenic pathway, and TCA cycle. Arrows indicate the physiological directions of the reactions. Genes encoding the enzymes for each reaction are listed beside each reaction.
